LRIG1: innate immunity interactions
Curated in InnateDB. Organism: Homo sapiens.

- FOXA1 physically associates with LRIG1 gene (physical association; LRIG1 DNA). chromatin immunoprecipitation assay, epithelial cell, prostate cancer cell line, PMID 25127374